TFC1 (SGD:S000000327)
GO-CAM causal activity model. Organism: Saccharomyces cerevisiae S288C.

Annotated activities:
- TFC1 acts in 5S class rRNA transcription by RNA polymerase III [PMID 2183033]
- TFC1 acts in transcription by RNA polymerase III [PMID 3633923]
Other statements:
- TFC1 (contributes to DNA binding, bending) [PMID 2002052]
- TFC1 (contributes to RNA polymerase III type 1 promoter sequence-specific DNA binding) [PMID 2649882]
- TFC1 (contributes to RNA polymerase III type 2 promoter sequence-specific DNA binding) [PMID 2404611]
- TFC1 (part of transcription factor TFIIIC complex) [PMID 1474578]